Pathway figure: SOCS Proteins in Immunity, Inflammatory Diseases, and Immune-Related Cancer
Paper: SOCS Proteins in Immunity, Inflammatory Diseases, and Immune-Related Cancer. Mohamed Luban Sobah, et al. Front Med (Lausanne). 2021;8:727987. PMC8481645, F3

Caption: Mechanisms of SOCS action. Schematic representation of the mechanisms by which SOCS proteins negatively regulate cytokine receptor signaling via the JAK/STAT pathway. (A) Competitive binding. SOCS proteins bind to phosphorylated tyrosine residues on the cytokine receptor via their SH2 domain, thereby preventing docking of STAT (and other) proteins and so inhibiting their subsequent activation. (B) Degradation. SOCS proteins bind through their SH2 domains to phosphorylated target proteins such as receptor-associated JAK proteins (left) or receptors themselves (right), subsequently assembling components of the E3 ubiquitin ligase complex: elongins B and C binding to the BC box and Cullin 5 binding to the Cul box located within the SOCS box. Other components of the complex such as Rbx2 and E2 are assembled through interactions with Cullin 5. Ubiquitin molecules are transferred from the ligase to the target protein substrates, which signals their degradation along with that of associated proteins within the complex. (C) Inhibition of kinase activity. Both SOCS1 and SOCS3 utilize their SH2 domain to bind to phosphorylated tyrosine residues on either JAKs (left) or receptors (right), respectively. Both then directly inhibit JAK kinase activity via their KIR domain.
